Behind the Scenes: The Impact of Bioactive Phenylpropanoids on the Growth Phenotypes of Arabidopsis Lignin Mutants
Behind the Scenes: The Impact of Bioactive Phenylpropanoids on the Growth Phenotypes of Arabidopsis Lignin Mutants. Ilias El Houari, et al. Front Plant Sci. 2021;12:734070. PMC8458929, F1

The phenylpropanoid pathway in Arabidopsis thaliana. Metabolic pathway showing the biosynthesis of different classes of phenylpropanoids and phenylpropanoid-derived compounds. For flavonoids and DCGs a molecular structure is shown representative for their respective class of compounds. Metabolites and metabolite classes shown in red are discussed in this work for their (putative) role in the phenotypes of lignin mutants. Blue arrows indicate enzymatic steps upon which perturbation leads to the accumulation of bioactive molecules that have been proposed to be implicated in dwarfing of lignin mutants; solid arrows represent enzymatic steps validated by experimental evidence; dashed arrows represent suggested enzymatic steps/pathways; two or more successive smaller solid arrows represent multiple enzymatic steps. PAL, PHENYLALANINE AMMONIA-LYASE; C4H, CINNAMATE 4-HYDROXYLASE; 4CL, 4-COUMARATE:CoA LIGASE; HCT, p-HYDROXYCINNAMOYL-CoA:QUINATE/SHIKIMATE p-HYDROXYCINNAMOYLTRANSFERASE; C3′H, p-COUMAROYL SHIKIMATE/QUINATE 3′-HYDROXYLASE; C3H, p-COUMARATE 3-HYDROXYLASE; CSE, CAFFEOYL SHIKIMATE ESTERASE; CCoAOMT, CAFFEOYL-CoA O-METHYLTRANSFERASE; CCR, CINNAMOYL-CoA REDUCTASE; F5H, FERULATE 5-HYDROXYLASE; COMT, CAFFEATE O-METHYLTRANSFERASE; CAD, CINNAMYL ALCOHOL DEHYDROGENASE; ICS1, ISOCHORISMATE SYNTHASE 1; CHS, CHALCONE SYNTHASE; DCGs, dehydrodiconiferyl alcohol glucosides; G, glucose.
